Organism: Acidovorax ebreus (strain TPSY) (Diaphorobacter sp. (strain TPSY))

Sub-pathway: glycine from L-serine
Step 1 of 1: Serine hydroxymethyltransferase, gene glyA (Dtpsy_2044), UniProt B9MAC8, EC 2.1.2.1
  (6R)-5,10-methylene-5,6,7,8-tetrahydrofolate + glycine + H2O = (6S)-5,6,7,8-tetrahydrofolate + L-serine [RHEA:15481]
  Cofactors: pyridoxal 5'-phosphate
  Location: Cytoplasm
  Evidence for the pathway: by sequence model

Pathway: glycine biosynthesis (amino-acid biosynthesis) in Acidovorax ebreus (strain TPSY) (Diaphorobacter sp. (strain TPSY)).
